Automatic matches of the figure's words to Homo sapiens gene names (unchecked): TNF, BCL2, FADD, TRADD

Caption: All of animal cells may be intrinsically programmed to self-destruct. The activation of apoptosis causes cell death instantaneously unless the cell death is inhibited by survival signals. The various antiapoptotic molecules as well as proapoptotic factors have been identified. The apoptotic cell death requires the interplay of a multitude of factors. These related factors are organized in a tight and efficient manner in the mediation and regulation of apoptotic signaling. The members of IAP family and iNOS can inhibit caspases along extrinsic or intrinsic pathways. Bcl-2 family mainly regulates the intrinsic pathway in cytoplasm. Mitochondrial proteins Smac/Diablo and Prss25/HtrA2/Omi modulate IAP activity as well. Transcription factors such as NF-κB and p53 mediate apoptosis through up- or downregulation of apoptosis-related gene expression in nuclei. The detailed regulatory mechanisms still need to be determined.
Paper: Pathophysiological Significance of Hepatic Apoptosis. Kewei Wang, et al. ISRN Hepatol. 2013;2013:740149. PMC4890876, F3
Pathway figure: All of animal cells may be intrinsically programmed to self-destruct
